Butanoate metabolism in Cereibacter sphaeroides
Subsystem of Imam2013 - Metabolic network in Rhodobacter sphaeroides (iRsp1140) (BioModels MODEL1304240000), a genome-scale metabolic model of Cereibacter sphaeroides. It holds 6 reactions and 7 genes.

- Butanoyl-CoA + Acetate ⇌ Butanoic acid + Acetyl-CoA in the cytosol. Butanoyl-CoA:acetate CoA-transferase, encoded by RSP_1914 and RSP_1913.
- Butanal + NAD + H2O ⇌ Butanoic acid + NADH + 2 H in the cytosol. butanal:NAD+ oxidoreductase (CoA-acylating), encoded by RSP_4003.
- (R)-3-Hydroxybutanoyl-CoA → Crotonoyl-CoA + H2O in the cytosol. (3R)-3-Hydroxybutanoyl-CoA hydro-lyase, encoded by RSP_1340.
- (R)-3-Hydroxybutanoate + NAD ⇌ Acetoacetate + NADH + H in the cytosol. (R)-3-Hydroxybutanoate:NAD+ oxidoreductase, encoded by RSP_2857.
- β-Hydroxy Butyric Acid + 2-Oxoglutarate ⇌ Acetoacetate + (R)-2-Hydroxyglutarate in the cytosol. hydroxyacid-oxoacid transhydrogenase, encoded by ?.
- (R)-2-Hydroxyglutarate + NAD ⇌ 2-Oxoglutarate + NADH + H in the cytosol. 2-hydroxyglutarate dehydrogenase, encoded by RSP_0469.

Genes: RSP_1914, RSP_1913, ?, RSP_0469, RSP_4003, RSP_1340, RSP_2857